Organism: Homo sapiens
Source: CORUM
Cell line: human MOLT-4, ILT-Mat, TF-1, Daudi, HeLa and HEK293T cell lines
Purification: coimmunoprecipitation; far western blotting
Reference: PMID 10899310

Subunits (2):
- JAK3 (Janus kinase 3): Tyrosine-protein kinase JAK3
- STAM2 (signal transducing adaptor molecule 2): Signal transducing adapter molecule 2

Complex: JAK3-STAM2 complex
Janus kinase (JAK) is a family of cytoplasmic non-receptor tyrosine kinases that includes four members, namely JAK1, JAK2, JAK3, and TYK2. The JAKs transduce cytokine signaling through the JAK-STAT pathway, which regulates the transcription of several genes involved in inflammatory, immune, and cancer conditions (PMID: 35631587). STAM (signal transducing adapter molecule) has a unique structure containing an Src homology 3 (SH3) domain and a tyrosine cluster region including an immunoreceptor tyrosine-based activation motif (ITAM). STAMs are associated with Janus kinases. STAM2 like STAM1 is associated with Jak2 and Jak3, and involved in the signaling for DNA synthesis and c-myc induction mediated by IL-2 and GM-CSF (PMID: 10899310).
Functions: cell surface receptor signaling pathway via JAK-STAT; cytokine-mediated signaling pathway; protein tyrosine kinase binding
Drugs: Due to its pan-JAK inhibitory activity, the pharmocological effects of delgocitinib depend on the competitive inhibition of the four JAKs (JAK1, JAK2, JAK3, TYK2), which plays an important role in the physiology of chronic inflammatory skin diseases. The JAK3 inhibitor delgocitinib shows one conventional hydrogen bond with Leu905 and an electrostatic interaction (attractive charge) with Asp967. A high inhibitory activity against JAK3 was found with with peficitinib and tofacitinib (drugs with drug targets JAK1, JAK2, and JAK3 against Rheumatoid arthritis, Psoriatic arthritis, Ulcerative colitis, Juvenile idiopathic arthritis, Ankylosing spondylitis). Ritlecitinib is an irreversible inhibitor of JAK3, which is currently under evaluation in clinical trials in humans. The inhibitory activity of ritlecitinib was mediated by a covalent interaction with Cys909 residue in JAK3 (PMID: 35631587).
